Pathway figure: Enhanced bioethanol production by evolved Escherichia coli LGE2-H in a microbial electrolysis cell system
Paper: Enhanced bioethanol production by evolved Escherichia coli LGE2-H in a microbial electrolysis cell system. Cong Wang, et al. Bioresour Bioprocess. 2024 Dec;11(1):4. PMC10992536, F3
Possible Homo sapiens genes, matched automatically to the figure's text: ATP8A2, MUC7, MCOLN1, PDC, PNKD, AVP, ADH1A, ADH1B, ADH1C, ADH4, ADH5, ADH6, ADH7, ADHFE1

Caption: Metabolic pathway for the production of ethanol from levoglucosan. (1) Levoglucosan is transported to the plasma membrane. (2) Levoglucosan is catalyzed by levoglucosan kinase (LGK) to yield glucose-6-phosphate in the presence of Mg.2+ and ATP. (3) Pyruvate is transformed to acetaldehyde by pyruvate decarboxylase (PDC). (4) Acetaldehyde is reduced to ethanol by alcohol dehydrogenase (adh)
